HOXC8: innate immunity interactions
Curated in InnateDB. Organism: Homo sapiens.

HOXC8 interacts with IRF8 (physical association; HOXC8 dna). chromatin immunoprecipitation assay, B cell, Burkitt lymphoma cell line, PMID 22096565
HOXC8 interacts with MLL (physical association; HOXC8 dna). chromatin immunoprecipitation assay, epithelial cell, embryonic kidney cell line, PMID 15960974